Reaction catalysed:
- (2E,6E)-farnesyl diphosphate = beta-sesquiphellandrene + diphosphate
Rhea reactions: (2E,6E)-farnesyl diphosphate = beta-sesquiphellandrene + diphosphate (RHEA:32699)
Cofactors recorded on its proteins: Mg(2+) (4), Mn(2+) (4)
Pathways recorded on its proteins:
- Secondary metabolite biosynthesis; terpenoid biosynthesis (4)

Swiss-Prot proteins (4 in 4 organisms):
- Arabidopsis thaliana (Mouse-ear cress): BS (Q4KSH9)
- Hedychium coronarium (White butterfly ginger-lily): TPS8 (U5PZT6)
- Sorghum bicolor (Sorghum) (Sorghum vulgare): TPS2 (C5YHI2)
- Zea mays (Maize): TPS10 (Q2NM15)

This is EC 4.2.3.123, beta-sesquiphellandrene synthase.
Other names: Tps1
Class: Lyases (EC 4.-.-.-) > Carbon-oxygen lyases (EC 4.2.-.-) > Acting on phosphates (EC 4.2.3.-)
